MNXR179048: TRANS-RXNBWI-115572.ce.maizeexp.DGTP_DGTP

Reaction: PMF [side 1] + dGTP [side 1] = PMF [side 2] + dGTP [side 2]
Mass and charge balanced. Transport between compartments.

The same reaction in each source database:
- ModelSEED rxn29863 (TRANS-RXNBWI-115572.ce.maizeexp.DGTP_DGTP): H+ [outside] + dGTP [outside] = H+ [inside] + dGTP [inside]
